ESTABLISHMENT OF SPEMANN’S ORGANIZER AND PATTERNING OF THE VERTEBRATE EMBRYO
THE ESTABLISHMENT OF SPEMANN’S ORGANIZER AND PATTERNING OF THE VERTEBRATE EMBRYO. E. M. De Robertis, et al. Nat Rev Genet. ;1(3):171-181. PMC2291143, F3

a | After fertilization, parallel arrays of cortical microtubules extend from the centriole and the large aster at the sperm entry point towards the dorsal side (where the plus end lies), and transport small membrane vesicles from the vegetal towards the dorsal animal pole. The inset shows that the dorsal determinant vesicles are associated with Dishevelled (Dsh), a component of the Wnt signal transduction pathway. The Wnt receptor Frz7 is required for dorsal axis formation, but the Wnt molecules shown inside the vesicles are entirely hypothetical. Kinesins are molecular motors that can transport vesicles towards the plus ends of microtubules. β-Catenin is found in a large cytoplasmic complex that includes Axin, APC (adenomatous polyposis coli) and GSK-3 (glycogen synthase kinase 3). GSK-3 negatively regulates β-Catenin through phosphorylations that target β-Catenin for degradation by the proteasome. GSK-3 can be inhibited by treatment with lithium chloride (LiCl). On stimulation of the Wnt pathway, β-Catenin is stabilized on the dorsal side and can be found in the nucleus, where, together with TCF-3, it activates various target genes, including homeobox and Nodal-related genes (Xnrs). Further molecules that participate in this canonical Wnt signalling pathway are not shown in this simplified diagram. b | Irradiation of embryos with ultraviolet light disrupts cortical microtubules and prevents the transport of the membrane vesicles to the prospective dorsal side.

Possible Homo sapiens genes, matched automatically to the figure's text: WNT3A, AXIN2, WNT7B, WNT8A, WNT7A, WNT5B, APC, WNT8B, WNT16, WNT5A, WNT4, AXIN1, WNT6, TCF3, WNT3, WNT10A, WNT1, WNT2, GSK3B, CTNNB1, WNT11, WNT2B, WNT9A, WNT10B, WNT9B, GSK3A
